An enzyme class
Reactions measured:
- L-Glutamine + Chorismate <-> L-Glutamate + 4-Amino-4-deoxychorismate
- NH3 + Chorismate <-> H2O + 4-Amino-4-deoxychorismate
- L-Glutamine + Chorismate <-> L-Glutamate + 2-Amino-2-deoxyisochorismic acid
- NH3 + Chorismate <-> H2O + 2-Amino-2-deoxyisochorismic acid

EC 2.6.1.85, aminodeoxychorismate synthase (SABIO-RK enzyme)
Other names: ADC synthase; chorismate:L-glutamine aminotransferase; 4-amino-4-deoxychorismate synthase; PabB; chorismate:L-glutamine amido-ligase (incorrect)
Class: Transferases > Transferring nitrogenous groups > Transaminases (aminotransferases)